MICOS13
Organism: Homo sapiens
Identifier: Q5XKP0
Protein name: MICOS complex subunit MIC13

Regulation collected from pathway and interaction resources:
HIF1A (Hypoxia-inducible factor 1-alpha) regulates transcription of MICOS13 [HTRIdb; PMID 19828020]

Intercellular roles and location: intracellular, transmembrane